2-dehydro-3-deoxy-D-gluconate degradation in Dickeya dadantii (strain 3937) (Erwinia chrysanthemi (strain 3937))

Class: Carbohydrate acid metabolism

Sub-pathway: D-glyceraldehyde 3-phosphate and pyruvate from 2-dehydro-3-deoxy-D-gluconate
Step 1 of 2: 2-dehydro-3-deoxygluconokinase, gene kdgK (Dda3937_02001), UniProt P45416, EC 2.7.1.45
  2-dehydro-3-deoxy-D-gluconate + ATP = 2-dehydro-3-deoxy-6-phospho-D-gluconate + ADP + H(+) [RHEA:14797] PMID:8157608
Step 2 of 2: 2-dehydro-3-deoxy-phosphogluconate aldolase, gene eda (Dda3937_03573), UniProt P38448, EC 4.1.2.14
  2-dehydro-3-deoxy-6-phospho-D-gluconate = D-glyceraldehyde 3-phosphate + pyruvate [RHEA:17089]
  Location: Cytoplasm
